Organism: Alkaliphilus metalliredigens (strain QYMF)

Sub-pathway: NAD(+) from deamido-NAD(+) (ammonia route)
Step 1 of 1: NH(3)-dependent NAD(+) synthetase, gene nadE (Amet_2234), UniProt A6TQC4, EC 6.3.1.5
  deamido-NAD(+) + NH4(+) + ATP = AMP + diphosphate + NAD(+) + H(+) [RHEA:21188]
  Function: Catalyzes the ATP-dependent amidation of deamido-NAD to form NAD. Uses ammonia as a nitrogen source.
  Evidence for the pathway: by sequence model

Sub-pathway: quinolinate from iminoaspartate
Step 1 of 1: Quinolinate synthase, gene nadA (Amet_0017), UniProt A6TJ92, EC 2.5.1.72
  iminosuccinate + dihydroxyacetone phosphate => quinolinate + phosphate + 2 H2O + H(+) [RHEA:25888]
  Cofactors: [4Fe-4S] cluster
  Location: Cytoplasm
  Evidence for the pathway: by sequence model

Pathway: NAD(+) biosynthesis (cofactor biosynthesis) in Alkaliphilus metalliredigens (strain QYMF).
